One subsystem of iLJ478, a genome-scale metabolic model of Thermotoga maritima MSB8: 2 reactions.

- Decanoyl-ACP (n-C10:0ACP) + Glycerol + 2 Palmitoyl-ACP (n-C16:0ACP) + 2 UDPglucose → 3 Acyl carrier protein + Thermotoga maritima glycolipid 1 + 2 H+ + 2 UDP in the cytosol. Thermotoga maritima glycolipid 1 formation, no gene assigned.
- Glycerol + 2 Palmitoyl-ACP (n-C16:0ACP) + 2 UDPglucose → 2 Acyl carrier protein + Thermotoga maritima glycolipid 2 + 2 H+ + 2 UDP in the cytosol. Thermotoga maritima glycolipid 2 formation, no gene assigned.

Subsystem: Glycolipid Synthesis